Reaction: glycoursodeoxycholate (MNXM162410) + H(+) (MNXM1) + CoA (MNXM727276) = glycine (MNXM29) + ursodeoxycholoyl-CoA (MNXM722419)
Mass and charge balanced.
Compounds:
- glycoursodeoxycholate (MNXM162410; chebi:132030), C26H42NO5, charge -1, SMILES C[C@H](CCC(=O)NCC(=O)[O-])[C@H]1CC[C@H]2[C@@H]3[C@@H](O)C[C@@H]4C[C@H](O)CC[C@]4(C)[C@H]3CC[C@]12C
- H(+) (MNXM1; mnx:PROTON), H, charge 1, SMILES [H+]
- CoA (MNXM727276; chebi:57287), C21H32N7O16P3S, charge -4, SMILES CC(C)(COP(=O)([O-])OP(=O)([O-])OC[C@H]1O[C@@H](N2C=NC3=C2N=CN=C3N)[C@H](O)[C@@H]1OP(=O)([O-])[O-])[C@@H](O)C(=O)NCCC(=O)NCCS
- glycine (MNXM29; chebi:57305), C2H5NO2, charge 0, SMILES [NH3+]CC(=O)[O-]
- ursodeoxycholoyl-CoA (MNXM722419; chebi:137679), C45H70N7O19P3S, charge -4, SMILES C[C@H](CCC(=O)SCCNC(=O)CCNC(=O)[C@H](O)C(C)(C)COP(=O)([O-])OP(=O)([O-])OC[C@H]1O[C@@H](N2C=NC3=C2N=CN=C3N)[C@H](O)[C@@H]1OP(=O)([O-])[O-])[C@H]1CC[C@H]2[C@@H]3[C@@H](O)C[C@@H]4C[C@H](O)CC[C@]4(C)[C@H]3CC[C@]12C

The same reaction in each source database:
- BiGG: Coenzyme A + H+ + Glycoursodeoxycholate = Glycine + Ursodeoxycholyl Coenzyme A

Names: Formation of Glycoursodeoxycholate

Source identifiers: BiGG HC02196c
MetaNetX MNXR158091
